Organism: Influenza A virus (A/Leningrad/1954/1(H1N1))
EC: 3.2.1.18
Specific function: Catalyzes the removal of terminal sialic acid residues from viral and cellular glycoconjugates. Cleaves off the terminal sialic acids on the glycosylated HA during virus budding to facilitate virus release. Additionally helps virus spread through the circulation by further removing sialic acids from the cell surface. These cleavages prevent self-aggregation and ensure the efficient spread of the progeny virus from cell to cell. Otherwise, infection would be limited to one round of replication. Described as a receptor-destroying enzyme because it cleaves a terminal sialic acid from the cellular receptors. May facilitate viral invasion of the upper airways by cleaving the sialic acid moieties on the mucin of the airway epithelial cells. Likely to plays a role in the budding process through its association with lipid rafts during intracellular transport. May additionally display a raft-association independent effect on budding. Plays a role in the determination of host range restriction on replication and virulence. Sialidase activity in late endosome/lysosome traffic seems to enhance virus replication.
Domains: Neur (PF00064)

Gene Ontology:
Biological process: carbohydrate metabolic process; viral budding from plasma membrane
Cellular component: host cell plasma membrane; integral to membrane; virion membrane
Molecular function: exo-alpha-(2->8)-sialidase activity; exo-alpha-(2->6)-sialidase activity; exo-alpha-(2->3)-sialidase activity; metal ion binding

References:
PMID 16192481, PMID 15567494, PMID 15744059, PMID 4038348

Protein: Neuraminidase (gene NA, UniProt P31349, HMDBP14241)